ICAM2
Organism: Homo sapiens
Identifier: P13598
Protein name: Intercellular adhesion molecule 2

Regulation collected from pathway and interaction resources:
1. ITGB2 (Integrin beta-2) activates ICAM2 [HPRD, SPIKE, Wang; PMID 9786897, 16189514]
2. Signalling regulators without a cited paper, each activates ICAM2: ITGAL [Wang]
3. ERG (Transcriptional regulator ERG) induces transcription of ICAM2 [ARACNe-GTEx, ExTRI, NTNU.Curated, RegNetwork, SIGNOR, TRED, TRRUST, DoRothEA confidence A; PMID 10574717, 19359602]
4. FOXP3 (Forkhead box protein P3) regulates transcription of ICAM2 [HTRIdb; PMID 20554955]
5. hsa-miR-125b targets the mRNA of ICAM2 [miRTarBase; PMID 23591197]
6. Binding partners, no direction known: CD209 [CellPhoneDB, HPRD; PMID 11017109]; RDX [BioGRID, HPRD; PMID 11375520]

Intercellular roles and location: adhesion, cell adhesion, cell surface, cell surface ligand, intracellular, ligand, plasma membrane, plasma membrane transmembrane, transmembrane, transmembrane predicted
NetPath pathways: Thymic stromal lymphopoietin (TSLP)